Pathway figure: Oncometabolism: A Paradigm for the Metabolic Remodeling of the Failing Heart
Paper: Oncometabolism: A Paradigm for the Metabolic Remodeling of the Failing Heart. Annika-Ricarda Kuhn, et al. Int J Mol Sci. 2022 Nov;23(22):13902. PMC9699042, F1

Caption: Glycolysis provides important intermediates for anabolic processes. Glucose is transported into the cell via glucose transporters and first converted into glucose-6-phosphate by hexokinase (HK) and subsequently converted into fructose-6-phosphate. Alternatively, it acts as a substrate for the oxidative pentose phosphate pathway (oxPPP) to generate ribulose-5-phosphate, thereby also generating reducing equivalents in the form of NADPH. Fructose-6-phosphate is converted into fructose-1,6-phosphate by phosphofructokinase 1 (PFK-1) or it can be utilized in the non-oxidative pentose phosphate pathway (non-oxPPP), ultimately resulting in ribose-5-phosphate generation. Moreover, the hexosamine biosynthetic pathway (HBP) utilizes fructose-6-phosphate, together with glutamine, to generate glucosamine-6-phosphate (GlcN-6P) via glutamine:fructose-6-phosphate aminotransferase (GFAT). Subsequently, the end product UDP-N-acetylglucosamine (UDP-N-GlcNAc) is generated in a multi-step conversion. Glyceraldehyde-3-phosphate generated by aldolase (ALDO) and triose-phosphate isomerase (TPI) further undergoes glycolysis. After conversion into 1,3-BP-glycerate via glyceraldehyde-3-phosphate-dehydrogenase (GAPDH), the glycolytic intermediate 3-P-glycerate is generated via phosphoglycerate kinase (PGK) and converted into pyruvate by pyruvate kinase (PK). It can also be used for the synthesis of amino acids. Pyruvate is either converted into lactate by lactate dehydrogenase (LDH), used to generate amino acids, or enters the mitochondria to fuel the TCA cycle.
